SFRP2: pathway-derived functional interactions
Reactome functional interaction network. Organism: Homo sapiens.

- SFRP2 inhibits (-) [inhibition] FZD1, FZD2, WNT1, WNT8A, WNT8B.
- SFRP2 is acted on by [expression control] NANOG.
- SFRP2 is functionally linked, without direction, to [same complex, same reaction, shared input] WNT3A.
- SFRP2 is functionally linked, without direction, to [same reaction] DKK1, KREMEN2, LRP6, SOST, WIF1, WNT4, WNT5A, WNT9A.